Receptor: Pcdhgb8
Organism: Mus musculus

Ligands in cell-cell communication lists:
1. Pcdhgb8: listed by CellChatDB v2, ConnectomeDB2025; PCDH signalling; cell-cell contact; PMID 35253643, 32694982, 25171406